PITRM1
Organism: Homo sapiens
Identifier: Q5JRX3
Protein name: Presequence protease, mitochondrial

Regulation collected from pathway and interaction resources:
1. Signalling regulators without a cited paper, each activates PITRM1: IL23A, NOX4, VWF [Wang]
2. Signalling regulators without a cited paper, each inhibits PITRM1: RECK [Wang]
3. GLI3 (Transcription activator GLI3) represses transcription of PITRM1 [GEREDB, Pavlidis2021; PMID 19877269]

Intercellular roles and location: extracellular, intracellular